pgp-3, Protein PGP-3 (Caenorhabditis elegans)
=============================================

Lipid-related gene in the LIPID MAPS Proteome Database (LMP008047). Gene ID 181326. UniProt P34713.

Synonyms: CELE_ZK455.7
EC Number: 3.6.3.44
KEGG pathways: ABC transporters
Reactome pathways: PPARA activates gene expression; Regulation of lipid metabolism by Peroxisome proliferator-activated receptor alpha (PPARalpha)
GO function: ATP binding (IEA); ATPase activity, coupled to transmembrane movement of substances (IBA); xenobiotic-transporting ATPase activity (IEA)
GO process: defense response to Gram-negative bacterium (IGI); innate immune response (IGI); response to metal ion (IGI); stress response to cadmium ion (IEP); transmembrane transport (IBA)
GO component: apical plasma membrane (IDA); integral component of membrane (IBA)
Domains: AAA+ ATPase domain; ABC transporter type 1, transmembrane domain; ABC transporter, conserved site; ABC_transporter-like; P-loop containing nucleoside triphosphate hydrolase